Caption: Cytoscape Pathway Classification Network view of CRC versus adjacent mucosa metabolites. Metabolites and metabolic pathways are represented by nodes with a numeric pathway impact score for (a) lipid (b) carbohydrate (c) amino acid and (d) cofactors and vitamin metabolism. Nodes are colored based on significance with green representing metabolites with lower expression in the CRC compared to adjacent mucosa. Red nodes represent metabolites and pathways with higher expression in CRC (p ≤ 0.05). Light green and light red coloring represents metabolites and pathways that showed trends towards significance (0.05 < p < 0.10)
Paper: Metabolomics and metabolic pathway networks from human colorectal cancers, adjacent mucosa, and stool. Dustin G. Brown, et al. Cancer Metab. 2016;4:11. PMC4893840, Fig. 3
Pathway figure: Cytoscape Pathway Classification Network view of CRC versus adjacent mucosa metabolites
